# Protein alpha-D-glucosyl-1,2-beta-D-galactosyl-L-hydroxylysine
KEGG compound C04817

Properties:
  Formula: C19H33N3O13R2

Reactions:
  Protein alpha-D-glucosyl-1,2-beta-D-galactosyl-L-hydroxylysine + H2O <=> D-Glucose + Protein beta-D-galactosyl-L-hydroxylysine (R04503, EC 3.2.1.107)

Comment:
  Generic compound in reaction hierarchy

Cross-references:
  PubChem: 7379
